# Exopolyphosphatase (ppx, b2502, UniProt P0AFL6); also called ExopolyPase, Metaphosphatase

Organism: Escherichia coli K-12 MG1655
EC: 3.6.1.11
Location: Cell membrane; Peripheral membrane protein
General function: Involved in magnesium ion binding
Specific function: Degradation of inorganic polyphosphates. Orthophosphate is released progressively from the ends of polyphosphate of circa 500 residues long, while chains of circa 15 residues compete poorly with polyphosphate as substrate

## Reactions
(Polyphosphate)(n) + Water => (polyphosphate)(n-1) + Inorganic phosphate

## Metabolites
Guanosine 3',5'-bis(diphosphate); Guanosine 3'-diphosphate 5'-triphosphate; Hydrogen ion; Inorganic phosphate; Phosphate; Pyrophosphate; Triphosphate; Water

## Gene Ontology
Function: binding; catalytic activity; cation binding; exopolyphosphatase activity; hydrolase activity; hydrolase activity, acting on acid anhydrides; hydrolase activity, acting on acid anhydrides, in phosphorus-containing anhydrides; ion binding; magnesium ion binding; metal ion binding; pyrophosphatase activity
Process: cellular metabolic process; metabolic process; phosphate metabolic process; phosphorus metabolic process; polyphosphate catabolic process; polyphosphate metabolic process

## References
PMID 8380170, PMID 9278503, PMID 16738553, PMID 8212131, PMID 9205837